Text mining of the figure suggests these Homo sapiens genes: MAF, ATR, KEAP1

Caption: A schematic diagram illustrating the proposed mechanism of the Nrf2/ARE signaling was activated to counteract cellular damage caused by steroid hormone disruption.
Paper: The Nrf2/ARE pathway as a potential target to ameliorate atrazine-induced endocrine disruption in granulosa cells. Xiao-Wei Li, et al. Poult Sci. 2024 Jun;103(6):103730. PMC11040167, F6
Pathway figure: Nrf2/ARE pathway as a potential target to ameliorate atrazine-induced endocrine disruption in granulosa cells
